5,6,7,8-tetrahydromethanopterin biosynthesis in Methanococcoides burtonii (strain DSM 6242 / NBRC 107633 / OCM 468 / ACE-M)

Class: Cofactor biosynthesis

Member: GTP cyclohydrolase MptA, gene mptA (Mbur_0054), UniProt Q12ZQ0, EC 3.5.4.39
  GTP + H2O = 7,8-dihydroneopterin 2',3'-cyclic phosphate + formate + diphosphate + H(+) [RHEA:25860]
  Cofactors: Fe(2+)
  Evidence for the pathway: by sequence model
